MNXR175640: 3-phosphatidyl-1'-glycerol-3'-phosphate synthase

Reaction: CMP (MNXM1103302) + 1,2-dihexadecanoyl-sn-glycero-3-phospho-(1'-sn-glycerol-3'-phosphate) (MNXM734045) = 1,2-dihexadecanoyl-sn-glycero-3-CDP (MNXM1363966) + 2 H(+) (MNXM1) + sn-glycerol 3-phosphate (MNXM66)
Mass and charge balanced.
Compounds:
- CMP (MNXM1103302; chebi:60377), C9H12N3O8P, charge -2, SMILES NC1=NC(=O)N([C@@H]2O[C@H](COP(=O)([O-])[O-])[C@@H](O)[C@H]2O)C=C1
- 1,2-dihexadecanoyl-sn-glycero-3-phospho-(1'-sn-glycerol-3'-phosphate) (MNXM734045; chebi:136773), C38H76O13P2, charge 0, SMILES CCCCCCCCCCCCCCCC(=O)OC[C@H](COP(=O)(O)OC[C@@H](O)COP(=O)(O)O)OC(=O)CCCCCCCCCCCCCCC
- 1,2-dihexadecanoyl-sn-glycero-3-CDP (MNXM1363966; chebi:77190), C44H79N3O15P2, charge -2, SMILES CCCCCCCCCCCCCCCC(=O)OC[C@H](COP(=O)([O-])OP(=O)([O-])OC[C@H]1O[C@@H](N2C=CC(N)=NC2=O)[C@H](O)[C@@H]1O)OC(=O)CCCCCCCCCCCCCCC
- H(+) (MNXM1; mnx:PROTON), H, charge 1, SMILES [H+]
- sn-glycerol 3-phosphate (MNXM66; chebi:57597), C3H7O6P, charge -2, SMILES O=P([O-])([O-])OC[C@H](O)CO
EC numbers: 2.7.8.5 (CDP-diacylglycerol--glycerol-3-phosphate 1-phosphatidyltransferase)

The same reaction in each source database:
- ModelSEED rxn20553 (3-phosphatidyl-1'-glycerol-3'-phosphate synthase; CDP-diacylglycerol-glycerol-3-phosphate 3-phosphatidyltransferase; CDP-diacylglycerol:sn-glycerol-3-phosphate 3-phosphatidyltransferase; CDPdiacylglycerol-sn-glycerol-3-phosphate 3-phosphatidyltransferase; CDPdiacylglycerol:glycerol-3-phosphate phosphatidyltransferase; CDPdiacylglycerol:sn-glycero-3-phosphate phosphatidyltransferase; PGP synthase; PHOSPHAGLYPSYN-RXN.d.metaexp.CPD-12815_CPD-12821; cytidine 5'-diphospho-1,2-diacyl-sn-glycerol (CDPdiglyceride):sn-glycerol-3-phosphate phosphatidyltransferase; glycerol 3-phosphate phosphatidyltransferase; glycerol phosphate phosphatidyltransferase; glycerophosphate phosphatidyltransferase; phosphatidylglycerol phosphate synthase; phosphatidylglycerol phosphate synthetase; phosphatidylglycerolphosphate synthase; phosphatidylglycerophosphate synthase; phosphatidylglycerophosphate synthetase; sn-glycerol-3-phosphate phosphatidyltransferase): Glycerol-3-phosphate + CDP-1,2-dipalmitoylglycerol = CMP + H+ + 1,2-dipalmitoyl-phosphatidylglycerol-phosphate
- ModelSEED rxn20557 (3-phosphatidyl-1'-glycerol-3'-phosphate synthase; CDP-diacylglycerol-glycerol-3-phosphate 3-phosphatidyltransferase; CDP-diacylglycerol:sn-glycerol-3-phosphate 3-phosphatidyltransferase; CDPdiacylglycerol-sn-glycerol-3-phosphate 3-phosphatidyltransferase; CDPdiacylglycerol:glycerol-3-phosphate phosphatidyltransferase; CDPdiacylglycerol:sn-glycero-3-phosphate phosphatidyltransferase; PGP synthase; PHOSPHAGLYPSYN-RXN.m.metaexp.CPD-12815_CPD-12821; cytidine 5'-diphospho-1,2-diacyl-sn-glycerol (CDPdiglyceride):sn-glycerol-3-phosphate phosphatidyltransferase; glycerol 3-phosphate phosphatidyltransferase; glycerol phosphate phosphatidyltransferase; glycerophosphate phosphatidyltransferase; phosphatidylglycerol phosphate synthase; phosphatidylglycerol phosphate synthetase; phosphatidylglycerolphosphate synthase; phosphatidylglycerophosphate synthase; phosphatidylglycerophosphate synthetase; sn-glycerol-3-phosphate phosphatidyltransferase): Glycerol-3-phosphate + CDP-1,2-dipalmitoylglycerol = CMP + H+ + 1,2-dipalmitoyl-phosphatidylglycerol-phosphate
- ModelSEED rxn20565 (3-phosphatidyl-1'-glycerol-3'-phosphate synthase; CDP-diacylglycerol-glycerol-3-phosphate 3-phosphatidyltransferase; CDP-diacylglycerol:sn-glycerol-3-phosphate 3-phosphatidyltransferase; CDPdiacylglycerol-sn-glycerol-3-phosphate 3-phosphatidyltransferase; CDPdiacylglycerol:glycerol-3-phosphate phosphatidyltransferase; CDPdiacylglycerol:sn-glycero-3-phosphate phosphatidyltransferase; PGP synthase; PHOSPHAGLYPSYN-RXN.v.metaexp.CPD-12815_CPD-12821; cytidine 5'-diphospho-1,2-diacyl-sn-glycerol (CDPdiglyceride):sn-glycerol-3-phosphate phosphatidyltransferase; glycerol 3-phosphate phosphatidyltransferase; glycerol phosphate phosphatidyltransferase; glycerophosphate phosphatidyltransferase; phosphatidylglycerol phosphate synthase; phosphatidylglycerol phosphate synthetase; phosphatidylglycerolphosphate synthase; phosphatidylglycerophosphate synthase; phosphatidylglycerophosphate synthetase; sn-glycerol-3-phosphate phosphatidyltransferase): Glycerol-3-phosphate + CDP-1,2-dipalmitoylglycerol = CMP + H+ + 1,2-dipalmitoyl-phosphatidylglycerol-phosphate
- ModelSEED rxn36952 (3-phosphatidyl-1'-glycerol-3'-phosphate synthase; CDP-diacylglycerol-glycerol-3-phosphate 3-phosphatidyltransferase; CDP-diacylglycerol:sn-glycerol-3-phosphate 3-phosphatidyltransferase; CDPdiacylglycerol-sn-glycerol-3-phosphate 3-phosphatidyltransferase; CDPdiacylglycerol:glycerol-3-phosphate phosphatidyltransferase; CDPdiacylglycerol:sn-glycero-3-phosphate phosphatidyltransferase; PGP synthase; PHOSPHAGLYPSYN-RXN.c.metaexp.CPD-12815_CPD-12821; cytidine 5'-diphospho-1,2-diacyl-sn-glycerol (CDPdiglyceride):sn-glycerol-3-phosphate phosphatidyltransferase; glycerol 3-phosphate phosphatidyltransferase; glycerol phosphate phosphatidyltransferase; glycerophosphate phosphatidyltransferase; phosphatidylglycerol phosphate synthase; phosphatidylglycerol phosphate synthetase; phosphatidylglycerolphosphate synthase; phosphatidylglycerophosphate synthase; phosphatidylglycerophosphate synthetase; sn-glycerol-3-phosphate phosphatidyltransferase): Glycerol-3-phosphate + CDP-1,2-dipalmitoylglycerol = CMP + H+ + 1,2-dipalmitoyl-phosphatidylglycerol-phosphate
- ModelSEED rxn36956 (3-phosphatidyl-1'-glycerol-3'-phosphate synthase; CDP-diacylglycerol-glycerol-3-phosphate 3-phosphatidyltransferase; CDP-diacylglycerol:sn-glycerol-3-phosphate 3-phosphatidyltransferase; CDPdiacylglycerol-sn-glycerol-3-phosphate 3-phosphatidyltransferase; CDPdiacylglycerol:glycerol-3-phosphate phosphatidyltransferase; CDPdiacylglycerol:sn-glycero-3-phosphate phosphatidyltransferase; PGP synthase; PHOSPHAGLYPSYN-RXN.p.metaexp.CPD-12815_CPD-12821; cytidine 5'-diphospho-1,2-diacyl-sn-glycerol (CDPdiglyceride):sn-glycerol-3-phosphate phosphatidyltransferase; glycerol 3-phosphate phosphatidyltransferase; glycerol phosphate phosphatidyltransferase; glycerophosphate phosphatidyltransferase; phosphatidylglycerol phosphate synthase; phosphatidylglycerol phosphate synthetase; phosphatidylglycerolphosphate synthase; phosphatidylglycerophosphate synthase; phosphatidylglycerophosphate synthetase; sn-glycerol-3-phosphate phosphatidyltransferase): Glycerol-3-phosphate + CDP-1,2-dipalmitoylglycerol = CMP + H+ + 1,2-dipalmitoyl-phosphatidylglycerol-phosphate
